# (4S)-7-Hydroxy-4-isopropenyl-7-methyl-2-oxo-oxepanone <=> (3S)-3-Isopropenyl-6-oxoheptanoate
KEGG reaction R09391

Equation:
(4S)-7-Hydroxy-4-isopropenyl-7-methyl-2-oxo-oxepanone <=> (3S)-3-Isopropenyl-6-oxoheptanoate

Compounds:
* (3S)-3-Isopropenyl-6-oxoheptanoate (C11419, C10H16O3)
* (4S)-7-Hydroxy-4-isopropenyl-7-methyl-2-oxo-oxepanone (C19084, C10H16O3)

Substrate-product pairs:
* (3S)-3-Isopropenyl-6-oxoheptanoate / (4S)-7-Hydroxy-4-isopropenyl-7-methyl-2-oxo-oxepanone (RC02521)

Pathways:
* Limonene degradation (map00903)
* Microbial metabolism in diverse environments (map01120)

Enzymes:
* monocyclic monoterpene ketone monooxygenase (EC 1.14.13.105)

Comment:
* spontaneous (following R09390)

Cross-references:
* RHEA: 54879
